Candidate Homo sapiens genes, from OCR of the figure and alias matching: PC, LPA, MTOR

Caption: Major phospholipids’ roles in the enterocyte during IBD. PC/PE/PS/PI—phosphatidylcholine/-ethanolamine/-serine/-inositol, LPC-lysophosphatidylcholine, (L)PA—(lyso)phosphatidic acid, SM—sphingomyelin, Cer—ceramide, S1P—sphingosine-1-phosphate, IBD-related signaling pathways: TLRs—toll-like receptors pathway, mTOR—mammalian target of rapamycin pathway, JAK/STAT—Janus kinases/signal transducer and activator of transcription proteins pathway, NF-kB-nuclear factor kappa-light-chain-enhancer of activated B cells. Phospholipids’ remodeling and other involved enzymes: PI3K—phosphoinositide 3-kinase, AKT—protein kinase B, PLA2—phospholipase A2, PKC—protein kinase C, MAPK—mitogen-activated protein kinase. Red and green arrows refer to decrease and increase in corresponding phospholipids, respectively. Black arrows and blind-ended arrows show stimulatory and inhibitory effects in lipids, respectively.
Paper: Fat of the Gut: Epithelial Phospholipids in Inflammatory Bowel Diseases. Lidiya V. Boldyreva, et al. Int J Mol Sci. 2021 Nov;22(21):11682. PMC8584226, F3
Pathway figure: Fat of the Gut: Epithelial Phospholipids in Inflammatory Bowel Diseases
